SCGB1A1 (secretoglobin, family 1A, member 1 (uteroglobin))
Signalling relations curated in SPIKE. Organism: Homo sapiens.

- Interacts with: FN1 [PMID 18243143]; LRP2 (IP) [PMID 16713569]